Pathway figure: Major signaling pathways for protective mechanisms against ASD by SF
Paper: Biomarker Exploration in Human Peripheral Blood Mononuclear Cells for Monitoring Sulforaphane Treatment Responses in Autism Spectrum Disorder. Hua Liu, et al. Sci Rep. 2020;10:5822. PMC7118069, F1
Possible Homo sapiens genes, matched automatically to the figure's text: CUL3, KEAP1, HSF1, TNF, MT-CO2
Possible Mus musculus genes, matched automatically to the figure's text: Cul3, Keap1, Hsf1, 106821731, Tnf, mt-Co2

Caption: Major signaling pathways for protective mechanisms against ASD by SF. (a) Keap1/Nrf2/ARE pathway, (b) NF-κB inflammatory pathway, (c) heat-shock responses. (modified from Liu et al.).
